Drug: Bocodepsin (USAN)
KEGG drug D12551

## Properties
Formula: C26H39N5O6S2
Exact mass: 581.2342
Mol weight: 581.75

## Efficacy
Antineoplastic

## Pathways of the targets
Cell cycle (hsa04110)
Notch signaling pathway (hsa04330)
Neutrophil extracellular trap formation (hsa04613)
Pathways in cancer (hsa05200)

## Classification
Target-based classification of drugs > Enzymes > Hydrolases (EC3) > Histone deacetylase > HDAC

## Comment
Chemical structure group: DG03260

## Cross-references
PubChem: 497620964
